Inpp4a (Inositol polyphosphate-4-phosphatase type I A, Q62784), Rattus norvegicus

Lipid metabolism enzyme curated in SwissLipids (SLP:000000897). Curated reactions: 3.

1. 1,2-diacyl-sn-glycero-3-phospho-1D-myo-inositol-3,4-bisphosphate + H2O => phosphate + 1,2-diacyl-sn-glycero-3-phospho-1D-myo-inositol-3-phosphate (RHEA:17194)
2. 1D-myo-inositol 3,4-biphosphate + H2O => 1D-myo-inositol 3-phosphate + phosphate (RHEA:43389)
3. 1D-myo-inositol 1,3,4-trisphosphate + H2O => 1D-myo-inositol 1,3-biphosphate + phosphate (RHEA:43393)